Candidate Homo sapiens genes, from OCR of the figure and alias matching: EIF2A, OMA1, ATF4, DELE1

Caption: The effects of extracellular nutrients on mitochondria could activate the integrated stress response (ISR) pathway in cancer. Changes in extracellular nutrient availability can induce changes in mitochondrial function leading to decreased oxidative phosphorylation (OXPHOS), namely mitochondrial ATP synthesis fueled by respiration. A decrease in OXPHOS can activate the mitochondrial protease OMA1, which cleaves the mitochondrial protein DELE1. The short form of DELE 1 can be released to the cytosol, bind to the Heme-regulated inhibitor kinase (HRI) and activate its function. HRI phosphorylates the eukaryotic translation initiation factor 2a (eIF2 a), which inhibits protein translation, with the exception of the transcription factor ATF4. The actions of ATF4 in the nucleus execute the ISR to induce cell cycle arrest and even apoptosis.
Paper: The Role of Mitochondrial Fat Oxidation in Cancer Cell Proliferation and Survival. Matheus Pinto De Oliveira, et al. Cells. 2020 Dec;9(12):2600. PMC7761891, F3
Pathway figure: Effects of extracellular nutrients on mitochondria could activate the integrated stress response (ISR) pathway in cancer
